pbpD to yuxK operon
Bacillus subtilis 168, SubtiWiki

Genes in order:
1. pbpD (BSU_31490): penicillin-binding protein 4
2. yuxK (BSU_31500): unknown

Sigma factor: sigA
